Transport  Golgi Apparatus in Saccharomyces cerevisiae
Subsystem of Szappanos2011_GeneticInteractionNetwork_YeastMetabolism (BioModels MODEL1107190000), a genome-scale metabolic model of Saccharomyces cerevisiae. It holds 6 reactions and 2 genes.

1. CO2 Golgi transport (CO2tg)
   CO2 [cytosol] <-> CO2 [Golgi_Apparatus]

2. GDP mannose antiport (GDPMANNtg), EC 2.4.1.83
   GDP D mannose [cytosol] + GMP [Golgi_Apparatus] -> GMP [cytosol] + GDP D mannose [Golgi_Apparatus]
   Genes: VRG4 [YGL225W]

3. GDP Golgi transport via proton anitport (GDPt3g)
   H [cytosol] + GDP [Golgi_Apparatus] <-> GDP [cytosol] + H [Golgi_Apparatus]

4. phosphatidylethanolamine Golgi transport yeast specific (PEtg_SC)
   phosphatidylethanolamine yeast specific [cytosol] <-> phosphatidylethanolamine yeast specific [Golgi_Apparatus]

5. phosphatidylserine Golgi transport yeast specific (PStg_SC)
   phosphatidylserine yeast specific [cytosol] <-> phosphatidylserine yeast specific [Golgi_Apparatus]

6. UDPgalactose transport Golgi apparatus (UDPGALt2g)
   UDPgalactose [cytosol] -> UDPgalactose [Golgi_Apparatus]
   Genes: HUT1 [YPL244C]